Curated chemical-gene interactions, Comparative Toxicogenomics Database
Organism: Mus musculus

Interactions in context:
- CYP2D22 protein results in increased metabolism of the compound (PMID 16595712)
- [CYP2D22 protein results in increased metabolism of the compound] which results in increased chemical synthesis of norcodeine (PMID 16595712)

Effects on cell and tissue processes:
- [CYP2D22 protein results in increased oxidative demethylation] which results in decreased methylation of the compound (PMID 16595712)

Compound: Codeine (MeSH D003061)
